Proteins Secreted By Embryonic Stem Cells Activate Cardiomyocytes Through Ligand Binding Pathways
Proteins Secreted By Embryonic Stem Cells Activate Cardiomyocytes Through Ligand Binding Pathways. W. A. LaFramboise, et al. J Proteomics. ;73(5):992-1003. PMC2831127, Figure 7

All transcripts from ligands through transcription factors (except LimK) depicted in the model exhibited a statistically significant increase in conditioned media at 24 or 48 hours compared to the level at the beginning of the study. None were significantly increased in unconditioned media. The boxes contain proteins significantly elevated in the conditioned media which could act as ligands for the specified pathways---nomenclature provided in . Transcripts associated with the GPCR (G-Protein-Coupled Receptor) pathway and the process of cytokinesis are depicted. Transcripts associated with the RTK (Receptor Tyrosine kinase) pathway are also shown including transcription factors (FOS, FOSL1, JUNB, JUND and MYCN) associated with cyclin activation and proliferation. A separate pathway associated with cardiomyocyte differentiation exhibited significant elevation of transcription factors AP2a, MEF2D, STAT1 and 3. Transcripts associated with cytokine activation of the JAK-STAT pathway included multiple JAKs and elevation of STAT3 and STAT1 associated with cell cycle progression. The microarray intensity data representing nomenclature of all transcripts associated with these signal transduction pathways are provided in .

Text mining of the figure suggests these Homo sapiens genes: IGFBP1, MIF, IGFBP2, HGF, ERBB2, RAC1, RHOA, ROCK2, STAT3, JUNB, MYCN, FOS, MEF2D
